Pathway figure: Advances in the Identification of Quantitative Trait Loci and Genes Involved in Seed Vigor in Rice
Paper: Advances in the Identification of Quantitative Trait Loci and Genes Involved in Seed Vigor in Rice. Jia Zhao, et al. Front Plant Sci. 2021;12:659307. PMC8316977, F3

Caption: The regulatory genes involved in seed germination in rice. Most of the genes regulate seed germination mainly through GA, ABA, and ROS pathways in rice. Rice GD1, OsIPMS1, and MYBS1/MYBS2 regulate seed germination by influencing αAmy expression through GA pathway. Rice OsPYL, OsDSG1, OsIAGLU, OsFbx352, and OsMFT2 regulate seed germination involved in ABA pathway. Rice HDA705 regulates seed germination through GA and ABA pathways. Rice qSE3, OsAPX1, and OsRACK1A regulate seed germination involved in the crosstalk between ABA and ROS pathways. A number of genes have been reported to be involved in seed germination under stress conditions. Rice qLTG3-1 and OsSAP16 regulate low-temperature germinability, and qSE3 regulates seed germination under salt condition, and OsB12D1, TPP7, miR393a, and OsCBL10 regulate seed germination under flooding condition. Arrows and lines with slanted dashes indicate positive and negative effects, respectively. ABA, abscisic acid; GA, gibberellin; ROS, reactive oxygen species; ATP, adenosine-triphosphate; LTG, low-temperature germinability; GD1, germination-defective 1; OsIPMS1, isopropylmalate synthase; OsAmy, alpha-amylases; HDA705, RPD3/HDA1-type histone deacetylase; OsFbx352, F-box protein; OsPYL, pyrabactin resistance 1 like; OsDSG1, delayed seed germination 1; OsMFT2, mother of FT and TFL 1; OsIAGLU, indole-3-acetate betaglucosyltransferase; qSE3, QTL for seedling establishment under salinity stress; OsRACK1A, rice receptor for activated C kinase 1; OsAPX1, ascorbate peroxidase; ZFP36, zinc finger transcription factor; qLTG3-1, QTL for seed germination under low temperature; OsSAP16, stress-associated protein 16; OsB12D1, an unknown subgroup protein of the barley aleurone and embryo; miR393a, MicroRNAs; TPP7, trehalose 6 phosphate phosphatase 7; OsCBL10, calcineurin B–like protein 10.
